Ligand: F5CSM8
Organism: Mus musculus

Receptors in cell-cell communication lists:
- A0A0N4SUJ4: listed by OmniPath ligrecextra; PMID 24223577, 29721382, 14990792, 36028489, 26147876, 12858173
- G3UZI0: listed by OmniPath ligrecextra; PMID 24223577, 29721382, 14990792, 36028489, 26147876, 12858173
- Klrb1 (Killer cell lectin-like receptor subfamily B member 1): listed by OmniPath ligrecextra; PMID 24223577, 29721382, 14990792, 36028489, 26147876, 12858173
- Klrb1b (Killer cell lectin-like receptor subfamily B member 1B allele A): listed by OmniPath ligrecextra; PMID 24223577, 29721382, 14990792, 36028489, 26147876, 12858173
- Klrb1f (Killer cell lectin-like receptor subfamily B member 1F): listed by OmniPath ligrecextra; PMID 24223577, 29721382, 14990792, 36028489, 26147876, 12858173